Caption: Natural compounds can target JAK or STAT3 to downregulate STAT3 signaling in EC. JAK, Janus kinase; STAT3, signal transducer and activator of transcription 3; EC, esophageal cancer; p-, phosphorylated.
Paper: Molecular mechanism, regulation, and therapeutic targeting of the STAT3 signaling pathway in esophageal cancer (Review). Rui-Jie Ma, et al. Int J Oncol. 2022 Sep;61(3):105. PMC9339493, F7
Pathway figure: Molecular mechanism, regulation, and therapeutic targeting of the STAT3 signaling pathway in esophageal cancer (Review)
